(S)-allantoin degradation in Burkholderia mallei (strain SAVP1)

Class: Nitrogen metabolism

Member: Ureidoglycolate lyase, gene allA (BMASAVP1_A2004), UniProt A1V517, EC 4.3.2.3
  (S)-ureidoglycolate = urea + glyoxylate [RHEA:11304]
  Cofactors: Ni(2+)
  Function: Catalyzes the catabolism of the allantoin degradation intermediate (S)-ureidoglycolate, generating urea and glyoxylate. Involved in the utilization of allantoin as nitrogen source.
  Evidence for the pathway: by sequence model
